Source: MetaCyc pathway diagram

Processes:
1. O2 + H+ + NADPH + formononetin => H2O + NADP+ + calycosin
   catalysed by: isoflavone 3'-hydroxylase (inhibited by BAS 110, juglone, tetcyclacis); isoflavone 3'-hydroxylase; isoflavone 3'-hydroxylase [nuclear envelope lumen]
2. calycosin + O2 + H+ + NADPH => 2 H2O + NADP+ + pseudobaptigenin
   catalysed by: CYP(X) (inhibited by juglone, ketoconazole, plumbagin)
3. pseudobaptigenin + NADPH + H+ + O2 => NADP+ + H2O + 2'-hydroxypseudobaptigenin
   catalysed by: isoflavone 2'-hydroxylase; isoflavone 2'-hydroxylase [nuclear envelope lumen]
4. NADPH + 2'-hydroxypseudobaptigenin + H+ => NADP+ + (3R)-sophorol
   catalysed by: isoflavone reductase
5. NADPH + (3R)-sophorol + H+ => (3R,4R)-3-(6-hydroxy-1,3-benzodioxol-5-yl)-3,4-dihydro-2H-chromene-4,7-diol + NADP+
   catalysed by: pterocarpan synthase; (-)-sophorol reductase
6. (3R,4R)-3-(6-hydroxy-1,3-benzodioxol-5-yl)-3,4-dihydro-2H-chromene-4,7-diol => H2O + (-)-maackiain
   catalysed by: cis-(-)-7,2'-dihydroxy-4',5'-methylenedioxyisoflavanol dehydratase

This is the pathway (-)-maackiain biosynthesis

Identifier: PWY-2464
